EC 3.4.24.46: adamalysin (BRENDA)
Reaction: Cleavage of Phe1-/-Val, His5-/-Leu, His10-/-Leu, Ala14-/-Leu, Leu15-/-Tyr, and Tyr16-/-Leu of insulin B chain
Class: Hydrolases > Acting on peptide bonds (peptidases) > Metalloendopeptidases
Synonyms: Adamalysin II, Crotalus adamanteus metalloendopeptidase, Crotalus adamanteus venom proteinase II, metargidin, Proteinase I and II, Proteinase, Crotalus adamanteus venom, II

Protein in Crotalus adamanteus: Eastern diamondback rattlesnake [Bode 1993, Kurecki 1978, Kress 1980, Kress 1981, Grams 1993, Gomis-Ruth 1994, Bode 1983, D'Alessio 1999, Cirilli 1997, Gomis-Rueth 1998]
Natural substrates and products in Crotalus adamanteus: snake venom zincendopeptidase, hydrolyzes basement membrane proteins involved in the adhesion among capillary endothelial cells, inducing extensive haemorrhages in the bitten preys [Cirilli 1997]
Substrates and products in Crotalus adamanteus: casein + H2O -> ? [Kurecki 1978]; hide powder azure + H2O -> ? [Kurecki 1978]; human plasma alpha1-proteinase inhibitor + H2O -> hydrolyzed and inactivated human plasma alpha1-proteinase inhibitor (MW 54000, native and heat-denatured, the latter is more extensively hydrolyzed; product: MW 50000 and MW 4000 fragments) [Kurecki 1978]; no hydrolysis of benzoyl-L-Arg ethyl ester, benzoyl-L-Tyr ethyl ester [Kurecki 1978]; Oxidized insulin B-chain + H2O -> ? (cleavage at Phe1-Val2, His5-Leu6, His10-Leu11, Ala14-Leu15, Leu15-Tyr16 and Tyr16-Leu17) [Kurecki 1978]; Polyarginine + H2O -> Hydrolyzed polyarginine (product: chain length 6-12 amino acids, not arginine monomers) [Kurecki 1978]; Polylysine + H2O -> Hydrolyzed polylysine (product: chain length 6-12 amino acids, not lysine monomers) [Kurecki 1978]; human plasma alpha1-proteinase inhibitor + H2O -> hydrolyzed and inactivated human plasma alpha1-proteinase inhibitor (no hydrolysis in the presence of alpha1-macroglobulin) [Kress 1980]; Human antithrombin III + H2O -> Hydrolyzed and inactivated antithrombin III (in the presence of heparin non-inactivating cleavage in aminoterminal region at Glu37-Gln38 followed by inactivating cleavages in carboxyterminal region at Ala375-Ser376 and Ala378-Val379, in the absence of heparin inactivating cleavage in carboxyterminal region at Ser383-Ala384; product: first occuring fragment in the presence of heparin is a still active antithrombin of MW 56000, followed by inactive fragments of MW 50000 and MW 5000, in the absence of heparin only inactive fragments of MW 56000 and MW 5000 occur) [Kress 1981]; Human antithrombin III + H2O -> Hydrolyzed and inactivated antithrombin III (MW 60000, at a molar ratio of antithrombin III:enzyme of 40:1, in the presence and absence of heparin; product: first occuring fragment in the presence of heparin is a still active antithrombin of MW 56000, followed by inactive fragments of MW 50000 and MW 5000, in the absence of heparin only inactive fragments of MW 56000 and MW 5000 occur) [Kress 1981]
Metals and ions in Crotalus adamanteus: Zn2+ (zinc containing metalloproteinase) [Bode 1993, Kurecki 1978, Grams 1993]; Ca2+ (metalloproteinase) [Kurecki 1978, Gomis-Ruth 1994]; Ca2+ (calcium binding site) [Gomis-Ruth 1994]; Zn2+ (zinc-endopeptidase) [Gomis-Ruth 1994]; Zn2+ (zinc-binding motif, almost tetrahedrally co-ordinated by His142, His146 and His152 and a water molecule anchored to an intermediate Glu residue, Glu143) [Gomis-Ruth 1994]; Zn2+ (zinc endopeptidase) [D'Alessio 1999]; Zn2+ (zincendopeptidase) [Cirilli 1997, Gomis-Rueth 1998]
Activators (+) in Crotalus adamanteus: heparin (activation, acceleration of antithrombin III inactivation, at a ratio of 6.7:1 (w/w)) [Kress 1981]; activation of inactive adamalysin II zymogen by cystein-switch-like mechanism [Grams 1993]
Inhibitors (-) in Crotalus adamanteus: 2-mercaptoethanol (2 mM Zn2+ protects at 2 mM 2-mercaptoethanol, 2 mM Zn2+ partially protects at 10-50 mM 2-mercaptoethanol, 2 mM Ca2+ partially protects at 2-10 mM 2-mercaptoethanol, no protection at 50 mM 2-mercaptoethanol) [Kurecki 1978]; cysteine (2 mM Zn2+ protects at 2 mM cysteine, protects partially at 10 mM cysteine, no protection at 20 mM cysteine) [Kurecki 1978]; EDTA (2 mM Zn2+ protects at 0.5-1 mM EDTA, no protection at 2 mM EDTA, 2 mM Ca2+ partially protects at 0.5 mM EDTA, weakly at 1 mM EDTA, no protection at 2 mM EDTA; hide powder azure or alpha1-proteinase inhibitor as substrates) [Kurecki 1978]; GSH (2 mM Zn2+ or Ca2+ protects at 2 mM GSH, partially protects at 10 mM GSH, no protection at 50 mM GSH) [Kurecki 1978]; no inhibition by diisopropyl fluorophosphate [Kurecki 1978]; alpha1-Macroglobulin (mechanism) [Kress 1980]; EDTA [Kress 1981]; Acetyl-Trp-Cys-Gly-Pro-NH2 [Grams 1993]; cysteine [Grams 1993]; GSH [Grams 1993]; Lys-Pro-Arg-Cys-Gly-Val-NH2 [Grams 1993]; Lys-Thr-Phe-Thr-Ser-Cys [Grams 1993]; Pro-Lys-Met-Cys-Gly-Val-NH2 (strong) [Grams 1993]; Pro-Lys-Met-D-Cys-Gly-Val-NH2 (less effective than Pro-Lys-Met-Cys-Gly-Val-NH2) [Grams 1993]; Pro-Lys-Met-Ser-Gly-Val-NH2 (weak) [Grams 1993]; Fur-Leu-Trp-OH [D'Alessio 1999]; N-(furan-2-yl)carbonyl-L-leucyl-D-phosphotryptophan [D'Alessio 1999]; N-(furan-2-yl)carbonyl-L-leucyl-L-phosphotryptophan [D'Alessio 1999]; N-(furan-2-yl)carbonyl-Leu-Trp(P)-(OH)2 [D'Alessio 1999]; PyroGlu-Asn-Trp (naturally found endogenous venom tripeptide inhibitor) [Gomis-Rueth 1998]
Source tissue in Crotalus adamanteus: venom [Bode 1993, Kurecki 1978, Kress 1980, Kress 1981, Grams 1993, Gomis-Ruth 1994, Bode 1983]
Subunits in Crotalus adamanteus: monomer (1 * 24000, Crotalus adamanteus, SDS-PAGE) [Kurecki 1978, Bode 1983]
Molecular weight in Crotalus adamanteus: amino acid composition compared to proteinase I [Kurecki 1978]; 23750 Da (Crotalus adamanteus, calculated from amino acid content) [Kurecki 1978]; 24000 Da (Crotalus adamanteus, PAGE) [Kurecki 1978]; amino acid sequence compared to other adamalysins [Gomis-Ruth 1994]; shares a similar overall topology with astacin, with the collagenase catalytic domains and the Pseudomonas aeruginosa alkaline proteinase and exhibits a virtual identical zinc environment with these other metzincins [Gomis-Ruth 1994]; primary and tertiary structure [Gomis-Ruth 1994]; 22400 Da (Crotalus adamanteus, sedimentation equilibrium centrifugation) [Bode 1983]; 24000 Da (1 * 24000, Crotalus adamanteus, SDS-PAGE) [Bode 1983]
pH optimum in Crotalus adamanteus: alkaline assay conditions [Grams 1993]
Temperature optimum in Crotalus adamanteus: 23 °C (assay at) [Kress 1981]; 25 °C (assay at) [Grams 1993]
Storage in Crotalus adamanteus: -18°C, in 0.05 M sodium borate, pH 8, 2 mM CaCl2, at least 6 months [Kurecki 1978]
Crystal structure in Crotalus adamanteus: Crotalus adamanteus [Bode 1993, Kurecki 1978, Gomis-Ruth 1994, Bode 1983]; structure [Bode 1993, Gomis-Ruth 1994]; complex with phosphate inhibitor, crystals obtained by sitting drop vapour diffusion technique, space group P3(2)12, cell parameters a : b : 73.5 A, c : 96.9 A [Cirilli 1997]; crystal structure in complex with 2 inhibitors [Gomis-Rueth 1998]
Names used in Crotalus adamanteus: Adamalysin II [D'Alessio 1999, Cirilli 1997, Gomis-Rueth 1998]

Protein in Homo sapiens: recombinant disintegrin domain of enzyme [Trochon-Joseph 2004]
Natural substrates and products in Homo sapiens: disintegrin domain of enzyme acts as inhibitor of angiogenesis, tumor growth, and metastasis [Trochon-Joseph 2004]
Variants in Homo sapiens: recombinant disintegrin domain of enzyme, shows inhibitory activities on endothelial cell proliferation and adhesion on the integrin substrates fibronectin, vitronectin, and fibrinogen.The domain totally abrogates endothelial cell migration and blocks most capillary formation in a three-dimensional fibrin gel. Athymic mice bearing electrotransferred domain exhibit strong inhibition of tumor angiogenesis [Trochon-Joseph 2004]
Application in Homo sapiens: medicine (recombinant disintegrin domain of enzyme, shows inhibitory activities on endothelial cell proliferation and adhesion on the integrin substrates fibronectin, vitronectin, and fibrinogen.The domain totally abrogates endothelial cell migration and blocks most capillary formation in a three-dimensional fibrin gel. Athymic mice bearing electrotransferred domain exhibit strong inhibition of tumor angiogenesis) [Trochon-Joseph 2004]
Names used in Homo sapiens: metargidin [Trochon-Joseph 2004]

References:
[Bode 1993] Bode, W.; Gomis-Ruth, F.X.; Stöckler, W. Astacins, serralysins, snake venom and matrix metalloproteinases exhibit identical zinc-binding environments (HEXXHXXGXXH and Met-turn) and topologies and should be grouped into a common family, the metzincins (1993), FEBS Lett., 331, 134-140.
[Kurecki 1978] Kurecki, T.; Laskowski, M.; Kress, L.F. Purification and some properties of two proteinases from Crotalus adamanteus venom that inactivate human alpha 1-proteinase inhibitor (1978), J. Biol. Chem., 253, 8340-8345.
[Kress 1980] Kress, L.F.; Kurecki, T. Studies on the complex between human alpha 2-macroglobulin and Crotalus adamanteus proteinase II. Release of active proteinase from the complex (1980), Biochim. Biophys. Acta, 613, 469-475.
[Kress 1981] Kress, L.F.; Catanese, J.J. Identification of the cleavage sites resulting from enzymatic inactivation of human antithrombin III by Crotalus adamanteus proteinase II in the the presence and absence of heparin (1981), Biochemistry, 20, 7432-7438.
[Grams 1993] Grams, F.; Huber, R.; Kress, L.F.; Moroder, L.; Bode, W. Activation of snake venom metalloproteinases by a cysteine switch-like mechanism (1993), FEBS Lett., 335, 76-80.
[Gomis-Ruth 1994] Gomis-Ruth, F.X.; Kress, L.F.; Kellermann, J.; Mayr, I.; Lee, X.; Huber, R.; Bode, W. Refined 2.0 A X-ray crystal structure of the snake venom zinc-endopeptidase adamalysin II. Primary and tertiary structure determination, refinement, molecular structure and comparison with astacin, collagenase and thermolysin (1994), J. Mol. Biol., 239, 513-544.
[Bode 1983] Bode, W.; Kress, L.F. Crystallization and preliminary x-ray diffraction data of proteinase II from Crotalus adamanteus (eastern diamond rattlesnake) (1983), FEBS Lett., 154, 274-276.
[D'Alessio 1999] D'Alessio, S.; Gallina, C.; Gavuzzo, E.; Giordano, C.; Gorini, B.; Mazza, F.; Paradisi, M.P.; Panini, G.; Pochetti, G.; Sella, A. Inhibition of adamalysin II and MMPs by phosphonate analogues of snake venom peptides (1999), Bioorg. Med. Chem., 7, 389-394.
[Cirilli 1997] Cirilli, M.; Gallina, C.; Gavuzzo, E.; Giordano, C.; Gomis-Ruth, F.X.; Gorini, B.; Kress, L.F.; Mazza, F.; Paradisi, M.P.; Pochetti, G.; Politi, V. 2 angstrom X-ray structure of adamalysin II complexed with a peptide phosphonate inhibitor adopting a retro-binding mode (1997), FEBS Lett., 418, 319-322.
[Gomis-Rueth 1998] Gomis-Rueth, F.X.; Meyer, E.F.; Kress, L.F.; Politi, V. Structures of adamalysin II with peptidic inhibitors. Implications for the design of tumor necrosis factor alpha convertase inhibitors (1998), Protein Sci., 7, 283-292.
[Trochon-Joseph 2004] Trochon-Joseph, V.; Martel-Renoir, D.; Mir, L.M.; Thomaidis, A.; Opolon, P.; Connault, E.; Li, H.; Grenet, C.; Fauvel-Lafeve, F.; Soria, J.; Legrand, C.; Soria, C.; Perricaudet, M.; Lu, H. Evidence of antiangiogenic and antimetastatic activities of the recombinant disintegrin domain of metargidin (2004), Cancer Res., 64, 2062-2069.